Pullulans (cpd27994) in ModelSEED biochemistry

formula C54H90O46R2, charge 0; SMILES *OC[C@H]1O[C@H](O[C@H]2[C@H](O)[C@@H](O)[C@@H](O[C@H]3[C@H](O)[C@@H](O)[C@@H](OC[C@H]4O[C@H](O[C@H]5[C@H](O)[C@@H](O)[C@@H](O[C@H]6[C@H](O)[C@@H](O)[C@@H](OC[C@H]7O[C@H](O[C@H]8[C@H](O)[C@@H](O)[C@@H](O[C@H]9[C@H](O)[C@@H](O)[C@@H](O*)O[C@@H]9CO)O[C@@H]8CO)[C@H](O)[C@@H](O)[C@@H]7O)O[C@@H]6CO)O[C@@H]5CO)[C@H](O)[C@@H](O)[C@@H]4O)O[C@@H]3CO)O[C@@H]2CO)[C@H](O)[C@@H](O)[C@@H]1O

Synonyms: pullulan

MetaCyc Pullulans

Consumed in:
- H2O + Pullulans <=> Panose (rxn17914, EC 3.2.1.135)
- H2O + Pullulans <=> alpha-D-glucopyranosyl-(1->4)-[alpha-D-glucopyranosyl-(1->6)]-D-glucose (rxn17976, EC 3.2.1.57)
- H2O + Pullulans <=> Amylotriose (rxn22763, EC 3.2.1.41)
- H2O + Pullulans <=> 2 alpha-D-glucopyranosyl-(1->4)-[alpha-D-glucopyranosyl-(1->6)]-D-glucose (rxn40778, EC 3.2.1.57)
- H2O + Pullulans <=> 2 Panose (rxn42458, EC 3.2.1.135)
- H2O + Pullulans <=> 2 Amylotriose (rxn45321)